Cfap43 (MGI:MGI:1289258)
Organism: Mus musculus
Type: Gene Ontology causal activity model

Annotated activities:
- Cfap43 acts causally upstream of or within motile cilium assembly (occurs in ependymal cell; occurs in lateral ventricle) [mutant phenotype: PMID 31004071]
- Cfap43 acts causally upstream of or within flagellated sperm motility (results in movement of flagellated sperm cell) [mutant phenotype: PMID 31884020]
- Cfap43 acts causally upstream of or within mucociliary clearance (occurs in trachea epithelium; occurs in tracheal epithelial cell) [mutant phenotype: PMID 31884020]
- Cfap43 has no recorded molecular function [no data found: GO_REF:0000015]
- Cfap43 acts causally upstream of or within flagellated sperm motility (occurs in flagellated sperm cell) [mutant phenotype: PMID 29449551]
- Cfap43 acts causally upstream of or within motile cilium assembly (occurs in tracheal epithelial cell; occurs in trachea) [mutant phenotype: PMID 31004071]
- Cfap43 acts causally upstream of or within brain development (results in development of 3rd ventricle) [mutant phenotype: PMID 31004071]
- Cfap43 acts causally upstream of or within cerebrospinal fluid circulation (occurs in brain ventricle) [mutant phenotype: PMID 31884020]
- Cfap43 acts causally upstream of or within brain development (results in development of 4th ventricle) [mutant phenotype: PMID 31004071]
- Cfap43 acts causally upstream of or within sperm axoneme assembly (occurs in flagellated sperm cell) [mutant phenotype: PMID 31884020]
- Cfap43 acts causally upstream of or within flagellated sperm motility (occurs in sperm) [mutant phenotype: PMID 29522859]
- Cfap43 acts causally upstream of or within sperm axoneme assembly (occurs in sperm) [mutant phenotype: PMID 29522859]
- Cfap43 acts causally upstream of or within epithelial cilium movement involved in extracellular fluid movement [sequence orthology: GO_REF:0000008]
Other statements:
- Cfap43 (located in 9+2 motile cilium (part of epithelial cell of lung)) [direct assay: PMID 31884020]
- Cfap43 (located in 9+2 motile cilium (part of tracheal epithelial cell)) [direct assay: PMID 31884020]
- Cfap43 (located in axoneme (part of epithelial cell of lung; part of 9+2 motile cilium)) [direct assay: PMID 31884020]
- Cfap43 (located in axoneme (part of tracheal epithelial cell; part of 9+2 motile cilium)) [direct assay: PMID 31884020]